Pathway figure: Herpesvirus-encoded microRNAs detected in human gingiva alter host cell transcriptome and regulate viral infection
Paper: Herpesvirus-encoded microRNAs detected in human gingiva alter host cell transcriptome and regulate viral infection. Afsar R. Naqvi, et al. Biochim Biophys Acta. 2018 May;1861(5):497-508. PMC6016836, F3
Automatic matches of the figure's words to Homo sapiens gene names (unchecked): GRB2, HBEGF, CDC42, ABL1, DCK, PAK1, ARHGEF6, DNM2, PDK1, SRC, CRKL, EGFR, ACTR3, GNG12, ACTR3B, GNAL, ITGAE, CAV1, PFN3, PAK3, PRKCI, PAK2
Automatic matches of the figure's words to Mus musculus gene names (unchecked): Grb2, Hbegf, Cdc42, ras, Abl1, Dck, Pak1, Arhgef6, Dnm2, rh, Pdk1, Src, Crkl, Egfr, Actr3, Gng12, Actr3b, Gnal, Itgae, Cav1, Pfn3, Prkaca, Pak3, Prkci, Pak2, Melc

Caption: (A) miR-H1 targets genes involved in the integrin signaling pathway. Pathway depicting multiple differentially expressed genes regulated by miR-H1 using Ingenuity Pathway Analysis (IPA). Table lists miR-H1 altered genes involved in integrin signaling with fold change. (B) miR-K12-3-3p targets genes involved in the endocytic pathway. Pathway depicting miR-K12-3-3p downregulated genes involved in GPCR signaling assessed by IPA. Table lists genes involved in GPCR signaling with fold change.
